MNXR169416: reaction in the MetaNetX namespace

Reaction: reduced [NADPH--hemoprotein reductase] + (5Z,8Z,11Z,14Z)-eicosatetraenoate + O2 = oxidized [NADPH--hemoprotein reductase] + (8S,9R)-epoxy-(5Z,11Z,14Z)-eicosatrienoate + H2O
Not balanced or not checked.
Compounds:
- reduced [NADPH--hemoprotein reductase] (MNXM1090405; rheaG:11964)
- (5Z,8Z,11Z,14Z)-eicosatetraenoate (MNXM1107770; chebi:32395), C20H31O2, charge -1, SMILES CCCCC/C=C\C/C=C\C/C=C\C/C=C\CCCC(=O)[O-]
- O2 (MNXM735438; chebi:15379), O2, charge 0, SMILES O=O
- oxidized [NADPH--hemoprotein reductase] (MNXM1090406; rheaG:11965)
- (8S,9R)-epoxy-(5Z,11Z,14Z)-eicosatrienoate (MNXM39470; chebi:131974), C20H31O3, charge -1, SMILES CCCCC/C=C\C/C=C\C[C@H]1O[C@H]1C/C=C\CCCC(=O)[O-]
- H2O (WATER; mnx:WATER), H2O, charge 0, SMILES [H]O[H]

The same reaction in each source database:
- Rhea 49928: (5Z,8Z,11Z,14Z)-eicosatetraenoate + reduced [NADPH--hemoprotein reductase] + O2 = (8S,9R)-epoxy-(5Z,11Z,14Z)-eicosatrienoate + oxidized [NADPH--hemoprotein reductase] + H2O + H(+)
